Caption: Multi-Lens Equity: structural, territorial, and intrahousehold pathways shaping unequal food access
Paper: Developing the NOMI framework for food and nutrition security in a climate-exposed delta: qualitative evidence from the Indian Sundarbans. Namita Das, et al. Dialogues Health. 2026 Dec;9(NA). PMC13285281, F9
Pathway figure: Developing the NOMI framework for food and nutrition security in a climate-exposed delta: qualitative evidence from the Indian Sundarbans
